# Shellac (NF)
KEGG drug D06508

Properties
Source: Laccifer lacca KERR

Efficacy
Pharmaceutic aid (tablet coating)

Comment
Obtained by the purification of Lac, the resinous secretion of the insect Laccifer Lacca KERR (Fam. Coccidae).

Cross-references
CAS: 9000-59-3
PubChem: 47208164
NIKKAJI: J335.624H
